MNXR204279: reaction in the MetaNetX namespace

Reaction: PMF (MNXM01) [side 1] + Atorvastatin-lactone-ether-glucuronide / G3 (MNXM744661) [side 1] = PMF (MNXM01) [side 2] + Atorvastatin-lactone-ether-glucuronide / G3 (MNXM744661) [side 2]
Mass and charge balanced. Transport between compartments.
Compounds:
- PMF (MNXM01; mnx:PMF), H, charge 1, SMILES [H+]
- Atorvastatin-lactone-ether-glucuronide / G3 (MNXM744661; biggM:atvlacgluc), C39H41FN2O10, charge 0, SMILES CC(C)C1=C(C(=O)NC2=CC=CC=C2)C(C2=CC=CC=C2)=C(C2=CC=C(F)C=C2)N1CCC1CC(OC2OC(C(=O)O)C(O)C(O)C2O)CC(=O)O1

The same reaction in each source database:
- VMH ATVLACGLUCt2: h [extracellular] + atorvastatin-lactone-ether-glucuronide / G3 [extracellular] => h [cytosol] + atorvastatin-lactone-ether-glucuronide / G3 [cytosol]
- VMH ATVLACGLUCt2pp: h [periplasm] + atorvastatin-lactone-ether-glucuronide / G3 [periplasm] => h [cytosol] + atorvastatin-lactone-ether-glucuronide / G3 [cytosol]
